Organism: Homo sapiens

Regulation collected from pathway and interaction resources:
1. MYCN (N-myc proto-oncogene protein) induces transcription of [this gene product] [HTRI, HTRIdb, DoRothEA confidence D; PMID 16093321]
2. hsa-miR-675 targets the mRNA of [this gene product] [miRTarBase; PMID 24810858]

Intercellular roles and location: intracellular, plasma membrane, transmembrane

Target: CALN1
Identifier: Q9BXU9
Protein name: Calcium-binding protein 8